Reaction: octadecanoyl-CoA (MNXM1104352) + NADP(+) (MNXM5) = (2E)-octadecenoyl-CoA (MNXM1104783) + H(+) (MNXM1) + NADPH (MNXM738702)
Mass and charge balanced.
Compounds:
- octadecanoyl-CoA (MNXM1104352; chebi:57394), C39H66N7O17P3S, charge -4, SMILES CCCCCCCCCCCCCCCCCC(=O)SCCNC(=O)CCNC(=O)[C@H](O)C(C)(C)COP(=O)([O-])OP(=O)([O-])OC[C@H]1O[C@@H](N2C=NC3=C2N=CN=C3N)[C@H](O)[C@@H]1OP(=O)([O-])[O-]
- NADP(+) (MNXM5; chebi:58349), C21H25N7O17P3, charge -3, SMILES NC(=O)C1=CC=C[N+]([C@@H]2O[C@H](COP(=O)([O-])OP(=O)([O-])OC[C@H]3O[C@@H](N4C=NC5=C4N=CN=C5N)[C@H](OP(=O)([O-])[O-])[C@@H]3O)[C@@H](O)[C@H]2O)=C1
- (2E)-octadecenoyl-CoA (MNXM1104783; chebi:71412), C39H64N7O17P3S, charge -4, SMILES CCCCCCCCCCCCCCC/C=C/C(=O)SCCNC(=O)CCNC(=O)[C@H](O)C(C)(C)COP(=O)([O-])OP(=O)([O-])OC[C@H]1O[C@@H](N2C=NC3=C2N=CN=C3N)[C@H](O)[C@@H]1OP(=O)([O-])[O-]
- H(+) (MNXM1; mnx:PROTON), H, charge 1, SMILES [H+]
- NADPH (MNXM738702; chebi:57783), C21H26N7O17P3, charge -4, SMILES NC(=O)C1=CN([C@@H]2O[C@H](COP(=O)([O-])OP(=O)([O-])OC[C@H]3O[C@@H](N4C=NC5=C4N=CN=C5N)[C@H](OP(=O)([O-])[O-])[C@@H]3O)[C@@H](O)[C@H]2O)C=CC1

The same reaction in each source database:
- BiGG: Nicotinamide adenine dinucleotide phosphate + Stearoyl-CoA (n-C18:0CoA) = H+ + Nicotinamide adenine dinucleotide phosphate - reduced + Trans-Octadec-2-enoyl-CoA
- KEGG: (2E)-Octadecenoyl-CoA + NADPH + H+ <=> Stearoyl-CoA + NADP+
- MetaCyc: stearoyl-CoA + NADP+ <= (2E)-octadec-2-enoyl-CoA + NADPH + H+
- Rhea: octadecanoyl-CoA + NADP(+) = (2E)-octadecenoyl-CoA + NADPH + H(+)
- ModelSEED: NADPH + H+ + (2E)-Octadecenoyl-CoA = NADP + strcoa
- ModelSEED: NADP + strcoa = NADPH + H+ + (2E)-Octadecenoyl-CoA
- VMH: h + Nicotinamide adenine dinucleotide phosphate - reduced + trans-Octadec-2-enoyl-CoA => Nicotinamide adenine dinucleotide phosphate + Stearoyl-CoA (n-C18:0CoA)

Names: Trans-2-enoyl-CoA reductase (18:0) (NADPH); RE0583; octadecanoyl-CoA:NADP+ trans-2-oxidoreductase; trans-2,3-stearoyl-CoA-reductase (NADPH, B-specific); R07761; RXN-9546.r; trans-2-enoyl-CoA reductase (NADPH); very-long-chain enoyl-CoA reductase
EC numbers: 1.3.1; 1.3.1.-; 1.3.1.38 (trans-2-enoyl-CoA reductase (NADPH)); 1.3.1.93 (very-long-chain enoyl-CoA reductase)
Source identifiers: BiGG ECOAR, BiGG RE0583N, KEGG R07761, MetaCyc RXN-9546, Rhea 35351, ModelSEED rxn07575, ModelSEED rxn25652, VMH RE0583C, VMH RE0583N
MetaNetX MNXR190960
